Betulinic acid (cpd05526) in ModelSEED biochemistry

formula C30H47O3, charge -1, mass 455.0; SMILES C=C(C)[C@@H]1CC[C@]2(C(=O)[O-])CC[C@]3(C)[C@H](CC[C@@H]4[C@@]5(C)CC[C@H](O)C(C)(C)[C@@H]5CC[C@]43C)[C@@H]12; InChIKey QGJZLNKBHJESQX-FZFNOLFKSA-M

Synonyms: 3beta-hydroxy-20(29)-lupaene-28-oic acid; betulinate; mairin

KEGG C08619; MetaCyc CPD-14493

Formed in:
- 3 O2 + Lupeol + 3 Reduced flavin <=> 4 H2O + 4 H+ + Betulinic acid + 3 Flavin (rxn41367)
- O2 + Reduced flavin + betulin aldehyde <=> H2O + 2 H+ + Betulinic acid + Flavin (rxn41719)